Smooth muscle cells differentiation process
Smooth muscle cells differentiated from mesenchymal stem cells are regulated by microRNAs and suitable for vascular tissue grafts. Wenduo Gu, et al. J Biol Chem. 2018 May 25;293(21):8089-8102. PMC5971462, F9

Schematic graph of miRNA-involved pathways in the SMC differentiation process from MSCs. In MSC to SMC differentiation, upon stimulation of TGFβ1, miR-503 is up-regulated in a SMAD4-dependent pathway and directly targets SMAD7, which is a negative regulator of the TGFβ1 SMAD-dependent signaling pathway, to promote SMC differentiation. The level of miR-222-5p was down-regulated in the differentiation process. This results in de-repression of its direct targets ROCK2 and αSMA and subsequent promotion of SMC differentiation. Furthermore, the expression of miR-503 could be inhibited by miR-222-5p.

Possible Homo sapiens genes, matched automatically to the figure's text: SMAD4, SMAD7, TGFB1, ROCK2
Possible Mus musculus genes, matched automatically to the figure's text: Smad4, smc, Smad7, Tgfb1, Rock2
